Protein: SPOP (speckle type BTB/POZ protein)
Species: Homo sapiens
Database: PhosphoSitePlus regulatory sites
Protein type: UBIQUITIN LIGASE; Ubiquitin ligase
UniProt: O43791

Modified sites with a known effect (2):
- S6 phosphorylation: __MSRVPsPPPPAEM | function: protein stabilization; molecular association, regulation | protein binding: FZR1 (disrupted); 14-3-3 gamma (induced) | PMID 29160310
- S119 phosphorylation: EETKAMEsQRAYRFV | domain MATH | function: molecular association, regulation; phosphorylation | process: DNA repair, induced; carcinogenesis, inhibited; cell growth, inhibited; signaling pathway regulation | protein binding: HIPK2 (induced) | note: induces HIPK2-HP1 signaling pathway by inducing HP1 phosphorylation | PMID 34133717
